ATP diphosphatase
Rhea reaction RHEA:29395 (part 2 of 2)

Enzyme classification: EC 3.6.1.8, ATP diphosphatase; EC 3.6.1.9, nucleotide diphosphatase
Equation: UTP + H2O = UMP + diphosphate + H(+)
Left side:
- UTP [UTP(4−)]: CHEBI:46398; formula C9H11N2O15P3, charge -4; SMILES O=c1ccn([C@@H]2O[C@H](COP(=O)([O-])OP(=O)([O-])OP(=O)([O-])[O-])[C@@H](O)[C@H]2O)c(=O)[nH]1
- H2O [water]: CHEBI:15377; formula H2O, charge 0; SMILES O
Right side:
- UMP [uridine 5'-monophosphate(2−)]: CHEBI:57865; formula C9H11N2O9P, charge -2; SMILES O=c1ccn([C@@H]2O[C@H](COP(=O)([O-])[O-])[C@@H](O)[C@H]2O)c(=O)[nH]1
- diphosphate [diphosphate(3−)]: CHEBI:33019; formula HO7P2, charge -3; SMILES O=P([O-])([O-])OP(=O)([O-])O
- H(+) [hydron]: CHEBI:15378; formula H, charge 1; SMILES [H+]
Reaction SMILES (left to right): O=C1C=CN([C@@H]2O[C@H](COP(=O)([O-])OP(=O)([O-])OP(=O)([O-])[O-])[C@@H](O)[C@H]2O)C(=O)N1.[H]O[H]>>O=C1C=CN([C@@H]2O[C@H](COP(=O)([O-])[O-])[C@@H](O)[C@H]2O)C(=O)N1.O=P([O-])([O-])OP(=O)([O-])O.[H+]
Status: approved, chemically balanced.
Gene Ontology function: GO:0036221 UTP diphosphatase activity
Cross-references: EcoCyc RXN-14139; MetaCyc RXN-14139; KEGG R00662
Specific form of: a ribonucleoside 5'-triphosphate + H2O = a ribonucleoside 5'-phosphate + diphosphate + H(+) (RHEA:23996)

- Gloeobacter violaceus (strain ATCC 29082 / PCC 7421): glr2715, dTTP/UTP pyrophosphatase (Q7NH22; by sequence model)
- Gluconobacter oxydans (strain 621H) (Gluconobacter suboxydans): GOX1003, dTTP/UTP pyrophosphatase (Q5FS71; by sequence model)
- Granulibacter bethesdensis (strain ATCC BAA-1260 / CGDNIH1): GbCGDNIH1_1029, dTTP/UTP pyrophosphatase (Q0BTC5; by sequence model)
- Hahella chejuensis (strain KCTC 2396): HCH_05331, dTTP/UTP pyrophosphatase (Q2SBH1; by sequence model)
- Halalkalibacterium halodurans (strain ATCC BAA-125 / DSM 18197 / FERM 7344 / JCM 9153 / C-125) (Bacillus halodurans): maf, dTTP/UTP pyrophosphatase (Q9K8H3; by sequence model)
- Hydrogenovibrio crunogenus (strain DSM 25203 / XCL-2) (Thiomicrospira crunogena): Tcr_1507, dTTP/UTP pyrophosphatase (Q31FH4; by sequence model)
- Hyphomonas neptunium (strain ATCC 15444): HNE_1355, dTTP/UTP pyrophosphatase (Q0C2H1; by sequence model)
- Idiomarina loihiensis (strain ATCC BAA-735 / DSM 15497 / L2-TR): IL0384, dTTP/UTP pyrophosphatase (Q5QWE2; by sequence model)
- Koribacter versatilis (strain Ellin345): Acid345_0240, dTTP/UTP pyrophosphatase (Q1IV55; by sequence model)
- Lachnoclostridium phytofermentans (strain ATCC 700394 / DSM 18823 / ISDg) (Clostridium phytofermentans): Cphy_1933, dTTP/UTP pyrophosphatase (A9KHL6; by sequence model)
- Lacticaseibacillus casei (strain BL23) (Lactobacillus casei): LCABL_24150, dTTP/UTP pyrophosphatase (B3W9W2; by sequence model)
- Lacticaseibacillus paracasei (strain ATCC 334 / BCRC 17002 / CCUG 31169 / CIP 107868 / KCTC 3260 / NRRL B-441) (Lactobacillus paracasei): LSEI_2233, dTTP/UTP pyrophosphatase (Q035Z4; by sequence model)
- Latilactobacillus sakei subsp. sakei (strain 23K) (Lactobacillus sakei subsp. sakei): LCA_0364, dTTP/UTP pyrophosphatase (Q38YR2; by sequence model)
- Lawsonia intracellularis (strain PHE/MN1-00): LI0702, dTTP/UTP pyrophosphatase (Q1MQH1; by sequence model)
- Leptospira biflexa serovar Patoc (strain Patoc 1 / ATCC 23582 / Paris): LEPBI_I0014, dTTP/UTP pyrophosphatase (B0SK44; by sequence model)
- Leptospira biflexa serovar Patoc (strain Patoc 1 / Ames): LBF_0016, dTTP/UTP pyrophosphatase (B0S919; by sequence model)
- Leptospira borgpetersenii serovar Hardjo-bovis (strain JB197): LBJ_3012, dTTP/UTP pyrophosphatase (Q04NX0; by sequence model)
- Leptospira borgpetersenii serovar Hardjo-bovis (strain L550): LBL_2976, dTTP/UTP pyrophosphatase (Q04XA6; by sequence model)
- Leptospira interrogans serogroup Icterohaemorrhagiae serovar Lai (strain 56601): LA_0017, dTTP/UTP pyrophosphatase (Q8FA20; by sequence model)
- Leptospira interrogans serogroup Icterohaemorrhagiae serovar copenhageni (strain Fiocruz L1-130): LIC_10016, dTTP/UTP pyrophosphatase (Q72WC1; by sequence model)
- Maricaulis maris (strain MCS10) (Caulobacter maris): Mmar10_1131, dTTP/UTP pyrophosphatase (Q0AQL3; by sequence model)
- Mesorhizobium japonicum (strain LMG 29417 / CECT 9101 / MAFF 303099) (Mesorhizobium loti (strain MAFF 303099)): mll6452, dTTP/UTP pyrophosphatase (Q989F1; by sequence model)
- Methanococcoides burtonii (strain DSM 6242 / NBRC 107633 / OCM 468 / ACE-M): Mbur_2269, dTTP/UTP pyrophosphatase (Q12TU6; by sequence model)
- Methanosarcina acetivorans (strain ATCC 35395 / DSM 2834 / JCM 12185 / C2A): MA_0748, dTTP/UTP pyrophosphatase (Q8TSP7; by sequence model)
- Methanosarcina barkeri (strain Fusaro / DSM 804): Mbar_A1652, dTTP/UTP pyrophosphatase (Q46BZ6; by sequence model)
- Methanosarcina mazei (strain ATCC BAA-159 / DSM 3647 / Goe1 / Go1 / JCM 11833 / OCM 88) (Methanosarcina frisia): MM_1910, dTTP/UTP pyrophosphatase (Q8PVQ2; by sequence model)
- Methylobacillus flagellatus (strain ATCC 51484 / DSM 6875 / VKM B-1610 / KT): Mfla_2113, dTTP/UTP pyrophosphatase (Q1GZF7; by sequence model)
- Methylococcus capsulatus (strain ATCC 33009 / NCIMB 11132 / Bath): MCA0378, dTTP/UTP pyrophosphatase (Q60BT7; by sequence model)
- Moorella thermoacetica (strain ATCC 39073 / JCM 9320): Moth_0535, dTTP/UTP pyrophosphatase (Q2RL24; by sequence model)
- Myxococcus xanthus (strain DK1622): MXAN_2642, dTTP/UTP pyrophosphatase (Q1D912; by sequence model)
- Neisseria gonorrhoeae (strain ATCC 700825 / FA 1090): NGO_0180, dTTP/UTP pyrophosphatase (Q5FA52; by sequence model)
- Neisseria meningitidis serogroup A / serotype 4A (strain DSM 15465 / Z2491): NMA0802, dTTP/UTP pyrophosphatase (Q9JVK3; by sequence model)
- Neisseria meningitidis serogroup B (strain ATCC BAA-335 / MC58): NMB0598, dTTP/UTP pyrophosphatase (Q9K0J8; by sequence model)
- Nitratidesulfovibrio vulgaris (strain ATCC 29579 / DSM 644 / CCUG 34227 / NCIMB 8303 / VKM B-1760 / Hildenborough) (Desulfovibrio vulgaris): DVU_0527, dTTP/UTP pyrophosphatase (Q72EP2; by sequence model)
- Nitrobacter hamburgensis (strain DSM 10229 / NCIMB 13809 / X14): Nham_0292, dTTP/UTP pyrophosphatase (Q1QRF9; by sequence model)
- Nitrobacter winogradskyi (strain ATCC 25391 / DSM 10237 / CIP 104748 / NCIMB 11846 / Nb-255): Nwi_0277, dTTP/UTP pyrophosphatase (Q3SVZ7; by sequence model)
- Nitrosococcus oceani (strain ATCC 19707 / BCRC 17464 / JCM 30415 / NCIMB 11848 / C-107): Noc_2658, dTTP/UTP pyrophosphatase (Q3J7T5; by sequence model)
- Nitrosomonas europaea (strain ATCC 19718 / CIP 103999 / KCTC 2705 / NBRC 14298): NE0356, dTTP/UTP pyrophosphatase (Q82XC7; by sequence model)
- Nitrosospira multiformis (strain ATCC 25196 / NCIMB 11849 / C 71): Nmul_A0363, dTTP/UTP pyrophosphatase (Q2YC50; by sequence model)
- Novosphingobium aromaticivorans (strain ATCC 700278 / DSM 12444 / CCUG 56034 / CIP 105152 / NBRC 16084 / F199): Saro_1057, dTTP/UTP pyrophosphatase (Q2G9H1; by sequence model)
- Oleidesulfovibrio alaskensis (strain ATCC BAA-1058 / DSM 17464 / G20) (Desulfovibrio alaskensis): Dde_0640, dTTP/UTP pyrophosphatase (Q315F5; by sequence model)
- Parabacteroides distasonis (strain ATCC 8503 / DSM 20701 / CIP 104284 / JCM 5825 / NCTC 11152): BDI_0169, dTTP/UTP pyrophosphatase (A6L8E5; by sequence model)
- Paraburkholderia xenovorans (strain LB400): Bxeno_A1178, dTTP/UTP pyrophosphatase (Q142M3; by sequence model)
- Paramagnetospirillum magneticum (strain ATCC 700264 / AMB-1) (Magnetospirillum magneticum): amb3338, dTTP/UTP pyrophosphatase (Q2W1Y3; by sequence model)
- Pasteurella multocida (strain Pm70): PM1268, dTTP/UTP pyrophosphatase (Q9CLG6; by sequence model)
- Pectobacterium atrosepticum (strain SCRI 1043 / ATCC BAA-672) (Erwinia carotovora subsp. atroseptica): ECA0270, dTTP/UTP pyrophosphatase (Q6DAI3; by sequence model)
- Pelodictyon phaeoclathratiforme (strain DSM 5477 / BU-1): Ppha_1527, dTTP/UTP pyrophosphatase (B4SA80; by sequence model)
- Pelotomaculum thermopropionicum (strain DSM 13744 / JCM 10971 / SI): PTH_0815, dTTP/UTP pyrophosphatase (A5D426; by sequence model)
- Phocaeicola vulgatus (strain ATCC 8482 / DSM 1447 / JCM 5826 / CCUG 4940 / NBRC 14291 / NCTC 11154) (Bacteroides vulgatus): BVU_2498, dTTP/UTP pyrophosphatase (A6L391; by sequence model)
- Photobacterium profundum (strain SS9): PBPRA3267, dTTP/UTP pyrophosphatase (Q6LMA4; by sequence model)
- Photorhabdus laumondii subsp. laumondii (strain DSM 15139 / CIP 105565 / TT01) (Photorhabdus luminescens subsp. laumondii): plu4068, dTTP/UTP pyrophosphatase (Q7N035; by sequence model)
- Polaromonas sp. (strain JS666 / ATCC BAA-500): Bpro_1974, dTTP/UTP pyrophosphatase (Q12C38; by sequence model)
- Pongo abelii (Sumatran orangutan) (Pongo pygmaeus abelii): ENPP3, Ectonucleotide pyrophosphatase/phosphodiesterase family member 3 (Q5R5M5; physiological direction left-to-right; by similarity)
- Porphyromonas gingivalis (strain ATCC 33277 / DSM 20709 / CIP 103683 / JCM 12257 / NCTC 11834 / 2561): PGN_0695, dTTP/UTP pyrophosphatase (B2RIL9; by sequence model)
- Porphyromonas gingivalis (strain ATCC BAA-308 / W83): maf, dTTP/UTP pyrophosphatase (Q7MWG0; by sequence model)
- Protochlamydia amoebophila (strain UWE25): pc0610, dTTP/UTP pyrophosphatase (Q6MDL5; by sequence model)
- Pseudoalteromonas atlantica (strain T6c / ATCC BAA-1087): Patl_0186, dTTP/UTP pyrophosphatase (Q15ZH0; by sequence model)
- Pseudoalteromonas translucida (strain TAC 125): PSHAa2679, dTTP/UTP pyrophosphatase (Q3IFH5; by sequence model)
- Pseudomonas aeruginosa (strain ATCC 15692 / DSM 22644 / CIP 104116 / JCM 14847 / LMG 12228 / 1C / PRS 101 / PAO1): PA4478, dTTP/UTP pyrophosphatase (Q9HVU3; by sequence model)
- Pseudomonas fluorescens (strain ATCC BAA-477 / NRRL B-23932 / Pf-5): PFL_0899, dTTP/UTP pyrophosphatase (Q4KIA3; by sequence model)
- Pseudomonas fluorescens (strain Pf0-1): Pfl01_0841, dTTP/UTP pyrophosphatase (Q3KI22; by sequence model)
- Pseudomonas putida (strain ATCC 47054 / DSM 6125 / CFBP 8728 / NCIMB 11950 / KT2440): maf-1, dTTP/UTP pyrophosphatase (Q88PB4; by sequence model)
- Pseudomonas savastanoi pv. phaseolicola (strain 1448A / Race 6) (Pseudomonas syringae pv. phaseolicola (strain 1448A / Race 6)): PSPPH_4169, dTTP/UTP pyrophosphatase (Q48E97; by sequence model)
- Pseudomonas syringae pv. syringae (strain B728a): Psyr_4160, dTTP/UTP pyrophosphatase (Q4ZNT2; by sequence model)
- Pseudomonas syringae pv. tomato (strain ATCC BAA-871 / DC3000): maf-2, dTTP/UTP pyrophosphatase (Q87WS4; by sequence model)
- Psychrobacter arcticus (strain DSM 17307 / VKM B-2377 / 273-4): Psyc_0486, dTTP/UTP pyrophosphatase (Q4FUF9; by sequence model)
- Psychrobacter cryohalolentis (strain ATCC BAA-1226 / DSM 17306 / VKM B-2378 / K5): Pcryo_0481, dTTP/UTP pyrophosphatase (Q1QDI9; by sequence model)
- Pyrococcus abyssi (strain GE5 / Orsay): PYRAB17160, dTTP/UTP pyrophosphatase (Q9UXZ1; by sequence model)
- Pyrococcus furiosus (strain ATCC 43587 / DSM 3638 / JCM 8422 / Vc1): PF0216, dTTP/UTP pyrophosphatase (Q8U476; by sequence model)
- Pyrococcus horikoshii (strain ATCC 700860 / DSM 12428 / JCM 9974 / NBRC 100139 / OT-3): PH1941, dTTP/UTP pyrophosphatase (O59604; by sequence model)
- Ralstonia nicotianae (strain ATCC BAA-1114 / GMI1000) (Ralstonia solanacearum): RSc2196, dTTP/UTP pyrophosphatase (P58634; by sequence model)
- Rattus norvegicus (Rat): Enpp3, Ectonucleotide pyrophosphatase/phosphodiesterase family member 3 (P97675; physiological direction left-to-right; by similarity); Enpp1, Ectonucleotide pyrophosphatase/phosphodiesterase family member 1 (Q924C3; physiological direction left-to-right; by similarity)
- Rhizobium etli (strain ATCC 51251 / DSM 11541 / JCM 21823 / NBRC 15573 / CFN 42): RHE_CH00585, dTTP/UTP pyrophosphatase (Q2KCN4; by sequence model)
- Rhizobium johnstonii (strain DSM 114642 / LMG 32736 / 3841) (Rhizobium leguminosarum bv. viciae): RL0617, dTTP/UTP pyrophosphatase (Q1MLP2; by sequence model)
- Rhizobium meliloti (strain 1021) (Ensifer meliloti) (Sinorhizobium meliloti): R00615, dTTP/UTP pyrophosphatase (Q92S22; by sequence model)
- Rhodopirellula baltica (strain DSM 10527 / NCIMB 13988 / SH1): RB1703, dTTP/UTP pyrophosphatase (Q7UWY8; by sequence model)
- Rhodopseudomonas palustris (strain ATCC BAA-98 / CGA009): RPA4527, dTTP/UTP pyrophosphatase (Q6N181; by sequence model)
- Rhodopseudomonas palustris (strain BisB18): RPC_4414, dTTP/UTP pyrophosphatase (Q20Y49; by sequence model)
- Rhodopseudomonas palustris (strain BisB5): RPD_4276, dTTP/UTP pyrophosphatase (Q130J6; by sequence model)
- Rhodopseudomonas palustris (strain HaA2): RPB_4346, dTTP/UTP pyrophosphatase (Q2IRX7; by sequence model)
- Rhodospirillum rubrum (strain ATCC 11170 / ATH 1.1.1 / DSM 467 / LMG 4362 / NCIMB 8255 / S1): Rru_A2768, dTTP/UTP pyrophosphatase (Q2RQN0; by sequence model)
- Roseobacter denitrificans (strain ATCC 33942 / OCh 114) (Erythrobacter sp. (strain OCh 114)) (Roseobacter denitrificans): RD1_1686, dTTP/UTP pyrophosphatase (Q169N3; by sequence model)
- Rubrobacter xylanophilus (strain DSM 9941 / JCM 11954 / NBRC 16129 / PRD-1): Rxyl_1531, dTTP/UTP pyrophosphatase (Q1AVT5; by sequence model)
- Ruegeria pomeroyi (strain ATCC 700808 / DSM 15171 / DSS-3) (Silicibacter pomeroyi): SPOA0078, dTTP/UTP pyrophosphatase (Q5LLE9; by sequence model)
- Ruegeria sp. (strain TM1040) (Silicibacter sp.): TM1040_3556, dTTP/UTP pyrophosphatase (Q1GLE1; by sequence model)
- Ruminiclostridium cellulolyticum (strain ATCC 35319 / DSM 5812 / JCM 6584 / H10) (Clostridium cellulolyticum): Ccel_2565, dTTP/UTP pyrophosphatase (B8I6Q1; by sequence model)
- Saccharophagus degradans (strain 2-40 / ATCC 43961 / DSM 17024): Sde_3189, dTTP/UTP pyrophosphatase (Q21FT3; by sequence model)
- Salinibacter ruber (strain DSM 13855 / M31): SRU_0763, dTTP/UTP pyrophosphatase (Q2S4I1; by sequence model)
- Salmonella choleraesuis (strain SC-B67): yceF2, dTTP/UTP pyrophosphatase (Q57J97; by sequence model)
- Salmonella paratyphi A (strain ATCC 9150 / SARB42): yceF2, dTTP/UTP pyrophosphatase (Q5PJV0; by sequence model)
- Salmonella typhi: yhdE, dTTP/UTP pyrophosphatase (P58631; by sequence model)
- Salmonella typhimurium (strain LT2 / SGSC1412 / ATCC 700720): yhdE, dTTP/UTP pyrophosphatase (P58630; by sequence model)
- Schizosaccharomyces pombe (strain 972 / ATCC 24843) (Fission yeast): SPAC3G6.03c, dTTP/UTP pyrophosphatase (O14141; by similarity)
- Shewanella denitrificans (strain OS217 / ATCC BAA-1090 / DSM 15013): Sden_3331, dTTP/UTP pyrophosphatase (Q12IW9; by sequence model)
- Shewanella frigidimarina (strain NCIMB 400): Sfri_3735, dTTP/UTP pyrophosphatase (Q07WQ2; by sequence model)
- Shewanella oneidensis (strain ATCC 700550 / JCM 31522 / CIP 106686 / LMG 19005 / NCIMB 14063 / MR-1): SO_4095, dTTP/UTP pyrophosphatase (Q8EA14; by sequence model)
- Shewanella sp. (strain MR-4): Shewmr4_3469, dTTP/UTP pyrophosphatase (Q0HEI2; by sequence model)
- Shewanella sp. (strain MR-7): Shewmr7_0482, dTTP/UTP pyrophosphatase (Q0HZH0; by sequence model)
- Shigella boydii serotype 4 (strain Sb227): yceF2, dTTP/UTP pyrophosphatase (Q31WB6; by sequence model)
- Shigella dysenteriae serotype 1 (strain Sd197): yceF, dTTP/UTP pyrophosphatase (Q32B92; by sequence model)
- Shigella sonnei (strain Ss046): yceF2, dTTP/UTP pyrophosphatase (Q3YX01; by sequence model)
- Shouchella clausii (strain KSM-K16) (Alkalihalobacillus clausii): maf, dTTP/UTP pyrophosphatase (Q5WEQ9; by sequence model)
- Sphingopyxis alaskensis (strain DSM 13593 / LMG 18877 / RB2256) (Sphingomonas alaskensis): Sala_1915, dTTP/UTP pyrophosphatase (Q1GRU5; by sequence model)
- Staphylothermus marinus (strain ATCC 43588 / DSM 3639 / JCM 9404 / F1): Smar_0734, dTTP/UTP pyrophosphatase (A3DMH6; by sequence model)
- Symbiobacterium thermophilum (strain DSM 24528 / JCM 14929 / IAM 14863 / T): STH370, dTTP/UTP pyrophosphatase (Q67SI8; by sequence model)
- Syntrophomonas wolfei subsp. wolfei (strain DSM 2245B / Goettingen): Swol_1643, dTTP/UTP pyrophosphatase (Q0AWG2; by sequence model)
- Syntrophotalea carbinolica (strain DSM 2380 / NBRC 103641 / GraBd1) (Pelobacter carbinolicus): Pcar_0404, dTTP/UTP pyrophosphatase (Q3A7I0; by sequence model)
- Syntrophus aciditrophicus (strain SB): SYNAS_11200, dTTP/UTP pyrophosphatase (Q2LSD6; by sequence model)
- Thermoanaerobacter pseudethanolicus (strain ATCC 33223 / 39E) (Clostridium thermohydrosulfuricum): Teth39_1454, dTTP/UTP pyrophosphatase (B0KAE1; by sequence model)
- Thermoanaerobacter sp. (strain X514): Teth514_2136, dTTP/UTP pyrophosphatase (B0K437; by sequence model)
- Thermococcus gammatolerans (strain DSM 15229 / JCM 11827 / EJ3): TGAM_1933, dTTP/UTP pyrophosphatase (C5A216; by sequence model)
- Thermococcus kodakarensis (strain ATCC BAA-918 / JCM 12380 / KOD1) (Pyrococcus kodakaraensis (strain KOD1)): TK0954, dTTP/UTP pyrophosphatase (Q5JI98; by sequence model)
- Thermococcus onnurineus (strain NA1): TON_1078, dTTP/UTP pyrophosphatase (B6YWV3; by sequence model)
- Thermomicrobium roseum (strain ATCC 27502 / DSM 5159 / P-2): trd_0215, dTTP/UTP pyrophosphatase (B9KXM8; by sequence model)
- Thermosipho africanus (strain TCF52B): THA_448, dTTP/UTP pyrophosphatase (B7IFS5; by sequence model)
- Thermosipho melanesiensis (strain DSM 12029 / CIP 104789 / BI429): Tmel_0214, dTTP/UTP pyrophosphatase (A6LJI7; by sequence model)
- Thermotoga maritima (strain ATCC 43589 / DSM 3109 / JCM 10099 / NBRC 100826 / MSB8): TM_1556, dTTP/UTP pyrophosphatase (Q9X1P2; by sequence model)
- Thermotoga petrophila (strain ATCC BAA-488 / DSM 13995 / JCM 10881 / RKU-1): Tpet_1236, dTTP/UTP pyrophosphatase (A5IM27; by sequence model)
- Thermotoga sp. (strain RQ2): TRQ2_1219, dTTP/UTP pyrophosphatase (B1LB65; by sequence model)
- Thermus thermophilus (strain ATCC 27634 / DSM 579 / HB8): TTHA1188, dTTP/UTP pyrophosphatase (Q5SJ26; by sequence model)
- Thermus thermophilus (strain ATCC BAA-163 / DSM 7039 / HB27): TT_C0825, dTTP/UTP pyrophosphatase (Q72JE7; by sequence model)
- Thiobacillus denitrificans (strain ATCC 25259 / T1): Tbd_2438, dTTP/UTP pyrophosphatase (Q3SG65; by sequence model)
- Treponema denticola (strain ATCC 35405 / DSM 14222 / CIP 103919 / JCM 8153 / KCTC 15104): TDE_2348, dTTP/UTP pyrophosphatase (Q73K74; by sequence model)
- Vibrio cholerae serotype O1 (strain ATCC 39315 / El Tor Inaba N16961): VC_0418, dTTP/UTP pyrophosphatase (Q9KUU7; by sequence model)
- Vibrio parahaemolyticus serotype O3:K6 (strain RIMD 2210633): VP2688, dTTP/UTP pyrophosphatase (Q87LC4; by sequence model)
- Vibrio vulnificus (strain CMCP6): VV1_1452, dTTP/UTP pyrophosphatase (Q8DCG8; by sequence model)
- Vibrio vulnificus (strain YJ016): VV2931, dTTP/UTP pyrophosphatase (Q7MHE0; by sequence model)
- Wolbachia pipientis subsp. Culex pipiens (strain wPip): WP0036, dTTP/UTP pyrophosphatase (B3CL80; by sequence model)
- Wolbachia pipientis wMel: WD_0333, dTTP/UTP pyrophosphatase (Q73I47; by sequence model)
- Wolbachia sp. subsp. Brugia malayi (strain TRS): Wbm0192, dTTP/UTP pyrophosphatase (Q5GT91; by sequence model)
- Wolbachia sp. subsp. Drosophila simulans (strain wRi): WRi_004530, dTTP/UTP pyrophosphatase (C0R2U8; by sequence model)
- Xanthomonas campestris pv. campestris (strain 8004): XC_1506, dTTP/UTP pyrophosphatase (Q4UWJ9; by sequence model)
- Xanthomonas campestris pv. campestris (strain ATCC 33913 / DSM 3586 / NCPPB 528 / LMG 568 / P 25): XCC2610, dTTP/UTP pyrophosphatase (Q8P7K1; by sequence model)
- Xanthomonas citri pv. citri (strain 306): XAC2771, dTTP/UTP pyrophosphatase (Q8PIX4; by sequence model)
- Xanthomonas euvesicatoria pv. vesicatoria (strain 85-10) (Xanthomonas campestris pv. vesicatoria): XCV2928, dTTP/UTP pyrophosphatase (Q3BRF4; by sequence model)
- Xanthomonas oryzae pv. oryzae (strain KACC10331 / KXO85): XOO3316, dTTP/UTP pyrophosphatase (Q5GXK1; by sequence model)
- Xanthomonas oryzae pv. oryzae (strain MAFF 311018): XOO3131, dTTP/UTP pyrophosphatase (Q2P0P1; by sequence model)
- Yersinia pestis: YPO3668, dTTP/UTP pyrophosphatase (P58636; by sequence model)
- Yersinia pestis bv. Antiqua (strain Antiqua): YPA_3681, dTTP/UTP pyrophosphatase (Q1C1M9; by sequence model)
- Yersinia pestis bv. Antiqua (strain Nepal516): YPN_3503, dTTP/UTP pyrophosphatase (Q1CDV0; by sequence model)
- Yersinia pseudotuberculosis serotype I (strain IP32953): YPTB3562, dTTP/UTP pyrophosphatase (Q665F6; by sequence model)
- Zymomonas mobilis subsp. mobilis (strain ATCC 31821 / ZM4 / CP4): ZMO1013, dTTP/UTP pyrophosphatase (Q5NNS3; by sequence model)

Literature: PMID:24210219, PMID:12218018
